Menaquinone biosynthesis in Streptomyces avermitilis (strain ATCC 31267 / DSM 46492 / JCM 5070 / NBRC 14893 / NCIMB 12804 / NRRL 8165 / MA-4680)

Class: Quinol/quinone metabolism

Member: Aminodeoxyfutalosine deaminase, gene add2 (SAV_2595), UniProt Q82K09, EC 3.5.4.40
  6-amino-6-deoxyfutalosine + H2O + H(+) = futalosine + NH4(+) [RHEA:40075] PMID:23972005
  Cofactors: Zn(2+)
  Function: Catalyzes the deamination of aminodeoxyfutalosine (AFL) into futalosine (FL), a step in the biosynthesis of menaquinone (MK, vitamin K2). To a lesser extent, can also deaminate adenosine, 5'-methylthioadenosine, 5'-deoxyadenosine, and 2'-deoxyadenosine.

Sub-pathway: menaquinol from 1,4-dihydroxy-2-naphthoate
Step 2 of 2: Demethylmenaquinone methyltransferase, gene menG (SAV_4831), UniProt Q81ZX2, EC 2.1.1.163
  a 2-demethylmenaquinol + S-adenosyl-L-methionine = a menaquinol + S-adenosyl-L-homocysteine + H(+) [RHEA:42640]
  Function: Methyltransferase required for the conversion of demethylmenaquinol (DMKH2) to menaquinol (MKH2).
  Evidence for the pathway: by sequence model
